IGKV3D-15 (Homo sapiens): relations recorded in Comparative Toxicogenomics Database
Gene-to-gene relations here were derived automatically, often by joining two papers through a shared chemical. They need not mean that one gene acts on the other.

IGKV3D-15 has its state changed by ABCB1 [PMID 23896426, 25728017]; ABCG2 [PMID 23896426, 37660740]; ALAD [PMID 16341691, 19515364, 20510440, 23896426, 30025905, 30081045]; ALDH2 [PMID 23896426, 28212632]; BACH1 [PMID 23896426, 36096218]; CA1 [PMID 23720494, 23896426]; EGF [PMID 1502195, 23896426]; ESR1 [PMID 23896426, 31689473]; GCLC [PMID 23896426]; GCLM [PMID 23896426, 25728017]; GSTT1 [PMID 23896426, 25728017]; HECTD4 [PMID 23896426, 28212632]; HSPA1B [PMID 16513158, 23896426]; IFNA1 [PMID 16005709, 23896426]; IFNA13 [PMID 16005709, 23896426]; IFNG [PMID 19306086, 23896426]; IL1A [PMID 1502195, 9278552, 23896426]; IL1B [PMID 1502195, 23896426]; IL6 [PMID 16513158, 20471814, 21333594, 23896426]; LEP [PMID 10965932, 23896426]; MCOLN1 [PMID 20864526, 23896426]; MIR182 [PMID 22045813, 23896426]; MIR183 [PMID 22045813, 23896426]; MIR96 [PMID 22045813, 23896426]; MT1A [PMID 22995156, 23896426].
IGKV3D-15 has its state changed by MT2A [PMID 20303360, 21328412, 22005883, 23896426]; MYL2 [PMID 23896426, 28212632]; NBDY [PMID 23720494, 23896426]; NGB [PMID 19154338, 23896426]; PPCDC [PMID 23720494, 23896426]; PSEN1 [PMID 21239495, 23896426]; SLC11A2 [PMID 12388109, 19306086, 22562489, 23896426, 25483413, 28904291]; SLC30A1 [PMID 18615482, 23896426]; SLC30A2 [PMID 17065149, 17126599, 17349999, 19494234, 19496757, 23896426]; SLC30A3 [PMID 17349999, 23896426]; SLC30A5 [PMID 17234632, 23896426]; SLC30A8 [PMID 16984975, 23896426]; SLC39A1 [PMID 11301334, 12888280, 14525987, 15322118, 17126599, 23896426 and 1 more]; SLC39A14 [PMID 23896426, 28904291]; SLC39A4 [PMID 12801924, 14709598, 15322118, 17126599, 17202136, 23896426]; SLC39A6 [PMID 12839489, 17126599, 18272141, 23896426]; SLC39A8 [PMID 18390834, 22345571, 23896426, 26102734, 34822840]; SLC47A1 [PMID 23896426, 27871888]; SLC47A2 [PMID 23896426, 27871888]; SLC4A7 [PMID 17687451, 23896426]; SLC8A1 [PMID 10329968, 23896426]; STIM1 [PMID 23896426, 24953315]; TNF [PMID 7532385, 16513158, 19306086, 22345571, 23896426]; TRPC1 [PMID 23896426, 24953315]; TRPM7 [PMID 23896426, 30770447, 32080757].
IGKV3D-15 has its state changed by TRPV5 [PMID 23896426, 23968883]; TRPV6 [PMID 21146870, 23896426, 23968883]; VDR [PMID 19515364, 20692022, 23433214, 23896426].
IGKV3D-15 is affected by 2,4,6-tribromophenol [PMID 31675489]; 2,4-dibromophenyl 2,4,6-tribromophenyl ether [PMID 31675489]; 3,3',5,5'-tetrabromobisphenol A [PMID 31675489]; Zinc deficiency; bisphenol A [PMID 31675489]; cadmium atom; decabromodiphenyl ether [PMID 31675489]; lead(0); nickel atom.